iCHOv1: PURINE CATABOLISM
Organism: Cricetulus griseus
36 reactions and 12 genes.

1. 3'-nucleotidase (AMP), lysosome, EC 3.1.3.6
   3 AMP + H2O => Adenosine + Phosphate  (lysosome)
   Genes: Acp2

2. Adenosine deaminase, EC 3.5.4.4
   Adenosine + H2O + H+ => Inosine + Ammonium  (cytosol)
   Genes: Ada

3. Purine-nucleoside phosphorylase (Inosine), EC 2.4.2.15, 2.4.2.1
   Inosine + Phosphate <=> Hypoxanthine + Alpha-D-Ribose 1-phosphate  (cytosol)
   Genes: Pnp

4. Purine-nucleoside phosphorylase (Deoxyinosine), EC 2.4.2.1, 2.4.2.4
   Deoxyinosine + Phosphate <=> 2-Deoxy-D-ribose 1-phosphate + Hypoxanthine  (cytosol)
   Genes: Pnp

5. Purine-nucleoside phosphorylase (Deoxyadenosine), EC 2.4.2.1
   Deoxyadenosine + Phosphate <=> 2-Deoxy-D-ribose 1-phosphate + Adenine  (cytosol)
   Genes: Pnp

6. Purine-nucleoside phosphorylase (Deoxyguanosine), EC 2.4.2.1, 2.4.2.4
   Deoxyguanosine + Phosphate <=> 2-Deoxy-D-ribose 1-phosphate + Guanine  (cytosol)
   Genes: Pnp

7. Guanine deaminase, EC 3.5.4.3
   Guanine + H2O + H+ => Ammonium + Xanthine  (cytosol)
   Genes: Gda

8. Xanthine dehydrogenase, EC 1.17.1.4
   H2O + NAD+ + Xanthine => H+ + NADH + Urate  (cytosol)
   Genes: Xdh

9. RE2888
   Hydrogen peroxide + Urate <=> Alloxan + Urea  (cytosol)

10. Xanthine  oxidase, EC 1.17.3.2
   H2O + O2 + Xanthine => Hydrogen peroxide + Urate  (cytosol)
   Genes: Xdh

11. Purine-nucleoside phosphorylase (Guanosine), EC 2.4.2.15, 2.4.2.1
   Guanosine + Phosphate <=> Guanine + Alpha-D-Ribose 1-phosphate  (cytosol)
   Genes: Pnp

12. Xanthine oxidase (hypoxanthine), EC 1.17.3.2
   H2O + Hypoxanthine + O2 => Hydrogen peroxide + Xanthine  (cytosol)
   Genes: Xdh

13. Facilitated diffusion
   Adenosine [cytosol] + Inosine [extracellular space] <=> Adenosine [extracellular space] + Inosine [cytosol]

14. Adenosine deaminase, extracellular, EC 3.5.4.4
   Adenosine + H2O + H+ => Inosine + Ammonium  (extracellular space)
   Genes: Ada

15. 5-hydroxyisourate amidohydrolase, EC 3.5.2.17
   5-Hydroxyisourate + H2O => H+ + 5-Hydroxy-2-oxo-4-ureido-2,5-dihydro-1H-imidazole-5-carboxylate  (cytosol)
   Genes: LOC100771073

16. 2-oxo-4-hydroxy-4-carboxy-5-ureidoimidazoline decarboxylase
   H+ + 5-Hydroxy-2-oxo-4-ureido-2,5-dihydro-1H-imidazole-5-carboxylate => Allantoin + CO2  (cytosol)
   Genes: Urad

17. Allantoinase, EC 3.5.2.5
   Allantoin + H2O <=> Allantoate + H+  (cytosol)

18. 5'-nucleotidase (dAMP), lysosome, EC 3.1.3.5, 3.1.3.89
   DAMP + H2O => Deoxyadenosine + Phosphate  (lysosome)
   Genes: Acp2

19. 5'-nucleotidase (AMP), lysosome, EC 3.1.3.5
   AMP + H2O => Adenosine + Phosphate  (lysosome)
   Genes: Acp2

20. 5'-nucleotidase (dGMP), lysosomal, EC 3.1.3.5, 3.1.3.89
   DGMP + H2O => Deoxyguanosine + Phosphate  (lysosome)
   Genes: Acp2

21. 5'-nucleotidase (GMP), lysosome, EC 3.1.3.5
   GMP + H2O => Guanosine + Phosphate  (lysosome)
   Genes: Acp2

22. 5'-nucleotidase (IMP), EC 3.1.3.5, 3.1.3.99
   H2O + IMP => Inosine + Phosphate  (cytosol)
   Genes: Nt5c2

23. RE2888
   Hydrogen peroxide + Urate <=> Alloxan + Urea  (extracellular space)

24. RE2888
   Hydrogen peroxide + Urate <=> Alloxan + Urea  (nucleus)

25. Xanthine oxidase, EC 1.17.3.2
   H2O + Hypoxanthine + O2 => Hydrogen peroxide + Xanthine  (peroxisome/glyoxysome)
   Genes: Xdh

26. Xanthine dehydrogenase, peroxisomal, EC 1.17.1.4
   H2O + NAD+ + Xanthine => H+ + NADH + Urate  (peroxisome/glyoxysome)
   Genes: Xdh

27. Urate oxidase, EC 1.7.3.3
   H2O + O2 + Urate => 5-Hydroxyisourate + Hydrogen peroxide  (peroxisome/glyoxysome)
   Genes: LOC100768251

28. Xanthine  oxidase,peroxisomal, EC 1.17.3.2
   H2O + O2 + Xanthine => Hydrogen peroxide + Urate  (peroxisome/glyoxysome)
   Genes: Xdh

29. Pyrophosphate phosphohydrolase EC:3.6.1.1
   H2O + Diphosphate => H+ + 2 Phosphate  (peroxisome/glyoxysome)
   Genes: Ppa1 or Lhpp or LOC100756805

30. Nucleoside diphosphatase  ADP, EC 3.6.1.5, 3.1.3.2, 3.6.1.9, 3.6.1.53, 3.6.1.15
   ADP + H2O => AMP + H+ + Phosphate  (cytosol)

31. Adenosine 5-monophosphate phosphohydrolase Purine metabolism EC:3.1.3.5
   AMP + H2O => Adenosine + Phosphate  (mitochondria)

32. AMP:pyrophosphate phosphoribosyltransferase Purine metabolism EC:2.4.2.7, EC 2.4.2.8
   AMP + Diphosphate <=> Adenine + 5-Phospho-alpha-D-ribose 1-diphosphate  (extracellular space)

33. Nucleoside triphosphate pyrophosphorylase (gtp), EC 3.6.1.8, 3.6.1.-, 3.6.1.9
   GTP + H2O => GMP + H+ + Diphosphate  (cytosol)

34. Mitochondrial Carrier (MC) TCDB:2.A.29.20.1
   AMP [peroxisome/glyoxysome] + ATP [cytosol] <=> AMP [cytosol] + ATP [peroxisome/glyoxysome]

35. Facilitated diffusion
   ATP [cytosol] + Phosphate [mitochondria] => ATP [mitochondria] + Phosphate [cytosol]

36. Utilized transport, EC 2.7.4.6
   ADP [cytosol] + ATP [peroxisome/glyoxysome] <=> ADP [peroxisome/glyoxysome] + ATP [cytosol]